3-hydroxykynurenamine (Homo sapiens): relations recorded in Recon X
These relations were computed from reaction records, so a cited paper may support only one of the underlying steps.

3-hydroxykynurenamine is produced from 3-hydroxy-L-kynurenine.
3-hydroxykynurenamine is used to produce ammonium [PMID 8920635, 9653080, 15035803]; hydrogen peroxide [PMID 8920635, 9653080, 15035803]; quinoline-4,8-diol [PMID 8920635, 9653080, 15035803].